Organism: Mus musculus
Source: miRTarBase
Content: experimentally tested microRNA to target interactions; genes are those of the organism named

Repressed targets with strong evidence (1):
- Rbms1 (RNA binding motif, single stranded interacting protein 1): Luciferase reporter assay, qRT-PCR, Western blot; PMID 22593182

Weak evidence from HITS-CLIP, PMID 21258322 (2):
- Lin28a (lin-28 homolog A)
- Rufy2 (RUN and FYVE domain-containing 2)

Weak evidence from HITS-CLIP, PMID 23142080 (2):
- Disp2 (dispatched RND transporter family member 2)
- Sptbn1 (spectrin beta, non-erythrocytic 1)

Weak evidence from HITS-CLIP, PMID 25083871 (1):
Kcnj1

microRNA: mmu-miR-383-5p
